KRT84: pathway-derived functional interactions
Reactome functional interaction network. Organism: Homo sapiens.

KRT84 is functionally linked, without direction, to [same complex, shared input] KRT10, KRT12, KRT13, KRT14, KRT15, KRT16, KRT17, KRT18, KRT19, KRT20, KRT23, KRT24, KRT25, KRT26, KRT27, KRT28, KRT31, KRT32, KRT33A, KRT33B, KRT34, KRT35, KRT36, KRT37, KRT38, KRT39, KRT40, KRT9.